OR8B3: innate immunity interactions
Curated in InnateDB. Organism: Homo sapiens.

APP physically associates with OR8B3 (physical association). protein array, PMID 21832049